Possible Homo sapiens genes, matched automatically to the figure's text: SKI, SPP1, KDSR

Caption: Subcellular compartmentalization of sphingolipid metabolism. The endoplasmic reticulum (ER) is the subcellular site where the de novo ceramide (Cer) synthesis occurs (A). Here, the synthesis of the sphingoid bases (sphingosine) starts with the condensation of palmitoyl-CoA and serine, catalyzed by serine palmitoyltransferase (SPT). The product of this reaction is 3-ketodihydrosphingosine (3-kdhSo), which is later reduced to dihydrosphingosine (dhSo) via the action of 3-ketodihydrosphingosine reductase (KDSR). Then, dhSo is acylated generating dihydroceramide (dhCer). In humans, this reaction occurs through the activities of six different ceramide synthases (CerS). Dihydroceramide is then unsaturated to ceramide by the enzyme dihydroceramide desaturase 1 (DES1). At ER level, Cer is either transformed into GalCer () by CGalT (B) or delivered by ceramide transport protein (CERT) (C) or through vesicular transport (D) to the Golgi apparatus for the synthesis of sphingomyelin (SM ) by SMS1 and glucosylceramide (GlcCer ) by GCS (E). At the Golgi, GlcCer is transformed into lactosylceramide (LacCer ) and complex GSLs (e.g., GM3 ) (F), which are then delivered to the plasma membrane via Golgi vesicular transport (G). At the plasma membrane level, SM can be converted into ceramide by sphingomyelinase (SMase), ceramide can then be transformed into sphingosine (Sph) by ceramidase (CDase), and sphingosine is converted into sphingosine 1-phosphate (S1P ) by sphingosine kinases (SK1) (H). S1P is then transported across the membrane by specific transporters. Phosphorylation of sphingosine yielding to S1P because of the action of sphingosine kinase 2 (SK2) can occur at the mitochondria (I), nucleus (J), and ER (K). In the ER, S1P can be either irreversibly cleaved by S1P lyase or dephosphorylated back to sphingosine by a specific phosphatase (SPP1). Membrane sphingolipids are internalized via caveolae-dependent endocytosis and, in the lysosome, they are degraded by acidic forms of SMase and by different glycosidases (GCase) yielding ceramide that can be further hydrolyzed by the acid ceramidases (CDase) (L). The sphingosine formed in this reaction can escape the lysosome and can be metabolized to glycerophospholipids after phosphorylation by SK1 and cleavage by S1P lyase (SGPL) or it can be recycled for sphingolipid synthesis in the salvage pathway (M).
Paper: Sphingosine 1-Phosphate Receptors and Metabolic Enzymes as Druggable Targets for Brain Diseases. Sara Grassi, et al. Front Pharmacol. 2019;10:807. PMC6689979, F2
Pathway figure: Subcellular compartmentalization of sphingolipid metabolism
